emilin1a (ZFIN:ZDB-GENE-041001-191)
Organism: Danio rerio
Type: Gene Ontology causal activity model

Annotated activities:
- emilin1a acts causally upstream of or within hemopoiesis [mutant phenotype: PMID 21571218]